Pathway figure: Changes in amino acid metabolic pathways in response to AMF inoculation
Paper: Analysis of key nodes and metabolic pathways in the protein network of secondary metabolism in Panax quinquefolius L. enhanced by arbuscular mycorrhizal fungi. Yue Wang, et al. BMC Plant Biol. 2026;26(NA). PMC13154870, F5

Caption: Changes in amino acid metabolic pathways in response to AMF inoculation. A Changes in the metabolic pathways of cysteine and methionine. B Changes in the degradation pathways of valine, leucine, and isoleucine. The proteins identified as showing no significant changes in the pathway are indicated by green rectangles. Blue rectangles denote differentially expressed downregulated proteins, while pink rectangles denote differentially expressed upregulated proteins. The red and green squares beside each protein represent its differential expression in each sample, with red indicating upregulation and green indicating downregulation
